SEC11C (Homo sapiens): relations recorded in Comparative Toxicogenomics Database
Gene-to-gene relations here were derived automatically, often by joining two papers through a shared chemical. They need not mean that one gene acts on the other.

SEC11C has its expression controlled by INS [PMID 28628672].
SEC11C is affected by 17beta-hydroxy-5alpha-androstan-3-one [PMID 29581250]; 2,3,7,8-tetrachlorodibenzodioxine [PMID 19684285, 20106945, 21570461, 21632981]; 2-palmitoylglycerol [PMID 37199045]; 3-isobutyl-1-methyl-7H-xanthine [PMID 28628672]; 4,4'-sulfonyldiphenol [PMID 28628672]; Copper [PMID 20971185]; Lactic Acid [PMID 30851411]; all-trans-retinoic acid [PMID 21934132]; aristolochic acid A [PMID 33212167]; benzo[a]pyrene [PMID 27901495]; bisphenol F [PMID 28628672]; copper(II) sulfate [PMID 19549813]; cycloheximide [PMID 19684285]; cyclosporin A [PMID 19770486, 20106945, 21632981, 25270620, 25562108, 27989131]; dexamethasone [PMID 28628672]; dicrotophos [PMID 28302478]; diuron [PMID 21551480, 35967413]; hydralazine [PMID 17183730]; indometacin [PMID 28628672]; paracetamol [PMID 22230336]; quercetin [PMID 21632981]; sodium arsenite [PMID 28595984, 34032870]; sunitinib [PMID 31533062]; thapsigargin [PMID 22378314]; tunicamycin [PMID 22378314, 29453283].
SEC11C is affected by valproic acid [PMID 17183730, 21427059, 23179753, 25192806, 25979313, 27188386 and 2 more]; vorinostat [PMID 27188386].